Organism: Lacticaseibacillus casei (Lactobacillus casei)

Sub-pathway: D-galactose 6-phosphate and beta-D-glucose from lactose 6-phosphate
Step 1 of 1: 6-phospho-beta-galactosidase, gene lacG, UniProt P14696, EC 3.2.1.85
  a 6-phospho-beta-D-galactoside + H2O = D-galactose 6-phosphate + an alcohol [RHEA:24568]
  Evidence for the pathway: by sequence model

Pathway: lactose degradation (carbohydrate metabolism) in Lacticaseibacillus casei (Lactobacillus casei).
